Valine, leucine and isoleucine biosynthesis in Leuconostoc mesenteroides subsp. mesenteroides ATCC 8293
Subsystem of Koduru2022 - Leuconostoc mesenteroides subsp. mesenteroides ATCC 8293 (BioModels MODEL2311240001), a genome-scale metabolic model of Leuconostoc mesenteroides subsp. mesenteroides ATCC 8293. It holds 13 reactions and 8 genes.

1. (2R,3S)-3-methylmalate:NAD+ oxidoreductase (MMNOR), EC 1.1.1.85
   D-erythro-3-Methylmalate + NAD+ <=> 2-Oxobutanoate + CO2 + NADH  (cytoplasm)
   Genes: leuB or LEUM_RS09515

2. 3-isopropylmalate dehydrogenase (IPMD), EC 1.1.1.85
   3-Carboxy-2-hydroxy-4-methylpentanoate + NAD+ <=> 3-Carboxy-4-methyl-2-oxopentanoate + H+ + NADH  (cytoplasm)
   Genes: leuB or LEUM_RS09515

3. 3-isopropylmalate dehydrogenase (OMCDC), EC 1.1.1.85
   3-Carboxy-4-methyl-2-oxopentanoate + H+ <=> 4-Methyl-2-oxopentanoate + CO2  (cytoplasm)
   Genes: leuB or LEUM_RS09515

4. leucine transaminase (irreversible) (LEUTA), EC 2.6.1.6
   4-Methyl-2-oxopentanoate + L-Glutamate => 2-Oxoglutarate + L-Leucine  (cytoplasm)
   Genes: LEUM_RS06440

5. valine transaminase (VALTA), EC 2.6.1.42
   2-Oxoglutarate + L-Valine <=> 3-Methyl-2-oxobutanoate + L-Glutamate  (cytoplasm)
   Genes: LEUM_RS06440

6. 3-Carboxy-3-hydroxy-4-methylpentanoate 3-methyl-2-oxobutanoate-lyase (IPPS), EC 4.1.3.12
   3-Methyl-2-oxobutanoate + Acetyl-CoA + H2O => 3-Carboxy-3-hydroxy-4-methylpentanoate + CoA + H+  (cytoplasm)
   Genes: LEUM_RS09890

7. 2-Isopropylmalate hydro-lyase (IPPMIb), EC 4.2.1.33
   3-Carboxy-3-hydroxy-4-methylpentanoate <=> 2-Isopropylmaleate + H2O  (cytoplasm)
   Genes: leuC and leuD

8. 2 hydroxy 3 methylbutanoate dehydrogenase (2H3MBDH), EC 1.1.1.1
   3-Methyl-2-oxobutanoate + H+ + NADH <=> 2 hydroxy 3 methyl butanoate + NAD+  (cytoplasm)
   Genes: ilvC

9. isoleucine transaminase (ILETA), EC 2.6.1.42
   (S)-3-Methyl-2-oxopentanoate + L-Glutamate => 2-Oxoglutarate + L-Isoleucine  (cytoplasm)
   Genes: LEUM_RS06440

10. L-2-hydroxyisocaproate dehydrogenase (2HXICDH), EC 1.1.1.1
   4-Methyl-2-oxopentanoate + H+ + NADH <=> L 2 hydroxyisocaproate + NAD+  (cytoplasm)
   Genes: ilvC

11. ketol-acid reductoisomerase (2-Aceto-2-hydroxybutanoate) (KARA2), EC 1.1.1.86
   (S)-2-Aceto-2-hydroxybutanoate + H+ + NADPH <=> (R)-2,3-Dihydroxy-3-methylpentanoate + NADP+  (cytoplasm)
   Genes: ilvC

12. (R)-2,3-Dihydroxy-3-methylpentanoate hydro-lyase (DHAD2), EC 4.2.1.9
   (R)-2,3-Dihydroxy-3-methylpentanoate => (S)-3-Methyl-2-oxopentanoate + H2O  (cytoplasm)
   Genes: ilvD

13. 2 hydroxy 3 methylpentanoate dehydrogenase (2H3MPDH), EC 1.1.1.1
   (S)-3-Methyl-2-oxopentanoate + H+ + NADH <=> 2 hydroxy 3 methyl pentanoate + NAD+  (cytoplasm)
   Genes: ilvC